# malonate degradation I (biotin-independent) (PWY-5794)

Organism: Pseudomonas aeruginosa PAO1
Source: PAMDB

## Proteins
malonate decarboxylase gamma subunit (mdcE, PA0212); malonate decarboxylase beta subunit (mdcD, PA0211); malonate decarboxylase delta subunit (mdcC, PA0210); malonate decarboxylase alpha subunit (mdcA, PA0208)

## Metabolites
H+; CO2; malonate; acetate; malonyl-CoA; coenzyme+A